Pathway figure: Neuroinflammation in PD
Paper: Altered neural cell junctions and ion-channels leading to disrupted neuron communication in Parkinson’s disease. Saptamita Paul Choudhury, et al. NPJ Parkinsons Dis. 2022;8:66. PMC9160246, F3
Automatic matches of the figure's words to Homo sapiens gene names (unchecked): CX3CL1, IL6, TNF, IL1B, ICAM1
Automatic matches of the figure's words to Mus musculus gene names (unchecked): Cx3cl1, Il6, Tnf, Il1b, Icam1

Caption: Interaction among various cell groups inside the cortex causes inflammation is depicted here. Neurons, astrocytes, microglia, and endothelial cells are vulnerable to α-synuclein aggregation (i.e., through phagocytic cells, endocytic pathway, Toll-like receptor (TLR) activation, etc.), which could indeed hinder their homeostatic operations (diminished secretion of neurotrophic factors (NFs), deficient glutamate uptake, etc.) as well as production of proinflammatory cytokines and chemokines (MHCI in microglial cells, adhesion molecules in the endothelium, etc.). Peripheral immune cells (such as CD4+ T cells) are also drawn into the cerebral tissue. The presence of these immunoregulatory factors, as well as the lack of effective relieving processes, adds to the inflammation milieu. VCAM: Vascular Cell Adhesion Protein, ICAM1: Intercellular Adhesion Molecule 1, NOS: Nitric oxide species, ROS: Reactive Oxygen Species, SASP: Senescence-associated secretory phenotype.
